A drug

Properties
- Source: Psoralea corylifolia
- Component: Bakuchiol, Psoralen, Angelicin, Bavachin, Bavachinin, Isobavachin, Isobavachalcone, Resin, Essential oil

Efficacy
- Analeptic

Name of this drug: Psoralea seed
KEGG drug D09230

Classification
- Risk category of Japanese OTC drugs > Second-class OTC drugs > Crude drugs > Psoralea seed
- Risk category of Japanese OTC drugs > Third-class OTC drugs > Crude drugs > Psoralea seed
- Crude drugs > Dicot plants: rosids > Fabaceae (pea family)

Comment
- Fabaceae (pea family) Psoralea seed

Cross-references
- PubChem: 96025910
